Transcription factor: TCF12 (transcription factor 12)
Organism: Homo sapiens
Source: CollecTRI
Content: signed transcription factor to target gene interactions collected from curated and text-mined resources

Activated targets (4):
- PTCRA (pre T cell antigen receptor alpha): ExTRI, SIGNOR; PMID 11490000, 12566462, 22577461
- NOTCH3 (notch receptor 3): SIGNOR; PMID 22577461
- TRIB2 (tribbles pseudokinase 2): ExTRI, NTNU curated; PMID 22897851
- CD4 (CD4 molecule): ExTRI, NTNU curated; PMID 10508188, 15189737, 8355705

Repressed targets (1):
- CDH1 (cadherin 1): ExTRI, TRRUST; PMID 22130667

Targets with no sign in the literature, counted as activated by default (47):
- ACSL5 (acyl-CoA synthetase long chain family member 5): ExTRI; PMID 21999571
- ANK3 (ankyrin 3): ExTRI; PMID 21999571
- APEX1 (apurinic/apyrimidinic endodeoxyribonuclease 1): ExTRI; PMID 11809897
- BDNF (brain derived neurotrophic factor): ExTRI; PMID 9032251
- CBFA2T3 (CBFA2/RUNX1 partner transcriptional co-repressor 3): ExTRI; PMID 18456661
- DSP (desmoplakin): ExTRI; PMID 9032329
- FGFR1 (fibroblast growth factor receptor 1): ExTRI; PMID 22285863, 23166525, 24587342
- FN1 (fibronectin 1): ExTRI; PMID 22130667
- GABRB3 (gamma-aminobutyric acid type A receptor subunit beta3): ExTRI; PMID 16260616
- GAP43 (growth associated protein 43): ExTRI; PMID 8703010
- ID2 (inhibitor of DNA binding 2): ExTRI; PMID 7589553
- IFNA1 (interferon alpha 1): ExTRI; PMID 21498520
- IFNG (interferon gamma): ExTRI; PMID 18787082
- INS (insulin): ExTRI; PMID 9328343
- KDM1A (lysine demethylase 1A): ExTRI; PMID 17943087
- KDM1B (lysine demethylase 1B): ExTRI; PMID 22951486
- KDM3A (lysine demethylase 3A): ExTRI; PMID 19910458
- KMT5A (lysine methyltransferase 5A): ExTRI; PMID 24937452
- KRT27 (keratin 27): ExTRI; PMID 23166525
- KRT9 (keratin 9): ExTRI; PMID 20833952, 22285863
- LCK (LCK proto-oncogene, Src family tyrosine kinase): ExTRI; PMID 9032329
- LEFTY1 (left-right determination factor 1): Pavlidis2021; PMID 21828274
- LMO7 (LIM domain 7): ExTRI; PMID 21999571
- ME3 (malic enzyme 3): ExTRI; PMID 22285863, 23166525, 24587342
- MYH6 (myosin heavy chain 6): ExTRI; PMID 20833952
- MYH7 (myosin heavy chain 7): ExTRI; PMID 20833952
- MYOG (myogenin): ExTRI; PMID 16847330
- NEUROD1 (neuronal differentiation 1): ExTRI; PMID 10366743
- NGFR (nerve growth factor receptor): ExTRI; PMID 7565756
- NPRL3 (NPR3 like, GATOR1 complex subunit): ExTRI; PMID 22285863
- OLIG2 (oligodendrocyte transcription factor 2): ExTRI; PMID 21698109
- PAX6 (paired box 6): ExTRI; PMID 16785505
- PTPN6 (protein tyrosine phosphatase non-receptor type 6): ExTRI; PMID 20833952
- RHO (rhodopsin): ExTRI; PMID 7683670
- RPRM (reprimo, TP53 dependent G2 arrest mediator homolog): ExTRI; PMID 19917725
- SETD7 (SET domain containing 7, histone lysine methyltransferase): ExTRI; PMID 23689137
- SMARCC1 (SWI/SNF related BAF chromatin remodeling complex subunit C1): ExTRI; PMID 15016815
- TAC1 (tachykinin precursor 1): ExTRI; PMID 7651619
- TAL1 (TAL bHLH transcription factor 1, erythroid differentiation factor): ExTRI; PMID 11248806
- TCF12 (transcription factor 12): ExTRI; PMID 16785505, 18456661
- TCF3 (transcription factor 3): ExTRI; PMID 9584174
- TERT (telomerase reverse transcriptase): ExTRI; PMID 12044867
- TKT (transketolase): ExTRI; PMID 20113192
- TNFRSF1B (TNF receptor superfamily member 1B): ExTRI; PMID 7565756
- TRAK1 (trafficking kinesin protein 1): ExTRI; PMID 21999571
- UGP2 (UDP-glucose pyrophosphorylase 2): ExTRI; PMID 21999571
- VGF (VGF nerve growth factor inducible): ExTRI; PMID 9032251
